Pathway figure: Infantile hepatic hemangiomas: looking backwards and forwards
Paper: Infantile hepatic hemangiomas: looking backwards and forwards. Xue Gong, et al. Precis Clin Med. 2022 Mar;5(1):pbac006. PMC8982613, F6
Automatic matches of the figure's words to Homo sapiens gene names (unchecked): HK2, LDHA, MTOR, PTEN, IH

Caption: Glycolysis promotes angiogenesis in IH. Glycolysis is defined as the conversion of glucose into pyruvate. In the presence of oxygen, glucose is finally converted into lactate, which is known as aerobic glycolysis or the “Warburg effect”. Several advantages exist for tumor endothelial cell reliance on glycolysis, including producing ATP faster, reducing reactive oxygen species production, providing more carbon skeletons for biosynthesis, and more adaptation to a hypoxic environment., Both the PI3K/Akt/mTOR pathway and HIF-1α pathway are involved in the pathogenesis of IH. The PI3K/Akt/mTOR pathway and HIF-1α pathway are key regulators of glycolysis. Upregulated VEGF/VEGFR-2 signaling in HemECs induced an autocrine signaling loop, which resulted in Akt activation. Activation of AKT can stabilize the glucose transporter Glut-1 at the plasma membrane, increasing aerobic glycolysis. Glycolysis promotes endothelial cell competitiveness for the tip position, thus promoting IH angiogenesis (This figure was created by the authors on Biorender, https://biorender.com). Abbreviations: G6P, Glucose-6-phosphatase; F6P, Fructose-6-phosphate; FBP, Fructose-1,6-bisphosphate; G3P, Glyceraldehyde-3-phosphate; 1,3BPG, 1,3-Bisphosphoglycerate; 3PG, 3-Phosphoglycerate; 2PG, 2-Phosphoglycerate; PEP, Phosphoenolpyruvate; Pyr, Pyruvate; Lac, Lactate; GLUT1, Glucose transporter 1; HK2, Hexokinase 2; PFK1, Phosphofructokinase 1; PKM2, Pyruvate kinase M2; LDHA, Lactate Dehydrogenase A; TCA, Tricarboxylic acid.
